Candidate Homo sapiens genes, from OCR of the figure and alias matching: TLR4, MYD88, TOLLIP, IRF3, IL10

Caption: Schematic representation of gene expression pattern related to TLR4 signaling pathway following epileptic seizure. Low dose of LPS reprograms TLR4 signaling in response to subsequent brain injury. This reprogrammed response that is reminiscent of neuroprotection comes with reduction of NFκB activity to reduce pro-inflammatory mediators, up-regulation of IRF3 activity, and enhancement in production of anti-inflammatory/type I IFN associated genes in the LPS-preconditioned animals following brain damage.
Paper: Brain Lipopolysaccharide Preconditioning-Induced Gene Reprogramming Mediates a Tolerance State in Electroconvulsive Shock Model of Epilepsy. Elham Amini, et al. Front Pharmacol. 2018;9:416. PMC5938816, FIGURE 11
Pathway figure: Gene expression pattern related to TLR4 signaling pathway following epileptic seizure
